Ketosteroids
Mus musculus, Comparative Toxicogenomics Database, MeSH D007664

Interactions in context:
- AKR1C20 protein results in increased metabolism of Ketosteroids (PMID 16508162)
